A drug group

## Class
  Cardiovascular agent
  DG01575  Calcium channel blocker
  DG03055  Vinca alkaloid, vasodilator

The drug group described above: Brovincamine
KEGG drug group DG02931

## Members
  D07545  Brovincamine (INN)
  D01656  Brovincamine fumarate (JAN)
